The Putative Channel Forming 2 TMSs MamC (MamC) Family (TC 9.B.90)

Transporter Classification Database family. Class 9: Incompletely Characterized Transport Systems; subclass 9.B: Putative transport proteins.

The MamC family consists of magnetosome-associated orthologues, some of which are designated 'tightly bound bacterial magnetic particle protein'. It may play a role in iron transport with the magnetosome (Scheffel et al., 2008). Homologues (120-130aas; 2TMSs) are found in a variety of Gram-negative α-proteobacteria, with and without magnetosomes. They show limited sequence similarity with portions of A+G-rich animal elastins (EAW69628).